Reaction: H(+) + oxalate + H2O2 = glyoxylate + O2 + H2O
Mass and charge balanced.
Compounds:
- H(+) (MNXM1; mnx:PROTON), H, charge 1, SMILES [H+]
- oxalate (MNXM291; chebi:30623), C2O4, charge -2, SMILES O=C([O-])C(=O)[O-]
- H2O2 (MNXM732620; chebi:16240), H2O2, charge 0, SMILES [H]OO[H]
- glyoxylate (MNXM69; chebi:36655), C2HO3, charge -1, SMILES O=CC(=O)[O-]
- O2 (MNXM735438; chebi:15379), O2, charge 0, SMILES O=O
- H2O (WATER; mnx:WATER), H2O, charge 0, SMILES [H]O[H]

The same reaction in each source database:
- BiGG: Hydrogen peroxide + H+ + Oxalate = Glyoxylate + H2O H2O + O2 O2
- BiGG: H+ + Hydrogen peroxide + Oxalate = Glyoxylate + H2O H2O + O2 O2
- KEGG: Glyoxylate + Oxygen + H2O <=> Oxalate + Hydrogen peroxide
- MetaCyc: glyoxylate + dioxygen + H2O => oxalate + hydrogen peroxide + H+
- Rhea: glyoxylate + O2 + H2O = oxalate + H2O2 + H(+)
- SABIO-RK: H2O + O2 + Glyoxylate = H2O2 + Oxalate
- ModelSEED: H2O + O2 + Glyoxalate = H2O2 + H+ + Oxalate
- VMH: O2 + Water + glyoxylate => h + Hydrogen peroxide + oxalate(2-)

Names: Glyoxylate oxidase, peroxisomal; Glyoxylate dehydrogenase; glyoxylate:oxygen oxidoreductase; Glyoxylate:oxygen oxidoreductase; R00466; glyoxylate oxidase; (S)-2-hydroxy-acid oxidase
EC numbers: 1.1.3.15 ((S)-2-hydroxy-acid oxidase); 1.2.3.5 (glyoxylate oxidase)
Source identifiers: BiGG GLXO2p, BiGG GLXO3r, KEGG R00466, MetaCyc GLYOXYLATE-OXIDASE-RXN, Rhea 14837, SABIO-RK 901, ModelSEED rxn00325, VMH GLXO2p
MetaNetX MNXR100305
